RHEA:64024: N(8),N'(8)-citryl-bis(spermidine) + 3,4-dihydroxybenzoyl-[aryl-carrier protein] = N(1)-(3,4-dihydroxybenzoyl)-N(8),N'(8)-citryl-bis(spermidine) + holo-[aryl-carrier protein] + H(+)

Left side:
- N(8),N'(8)-citryl-bis(spermidine) [N8,N'8-citryl-bis(spermidine) (+3)]: CHEBI:149592; formula C20H45N6O5, charge 3; SMILES [NH3+]CCC[NH2+]CCCCNC(=O)CC(O)(CC(=O)NCCCC[NH2+]CCC[NH3+])C(=O)[O-]
- 3,4-dihydroxybenzoyl-[aryl-carrier protein]: GENERIC:15941; reactive part O-[S-(3,4-dihydroxybenzoyl)pantetheine-4'-phosphoryl]serine residue (CHEBI:144963)
Right side:
- N(1)-(3,4-dihydroxybenzoyl)-N(8),N'(8)-citryl-bis(spermidine) [N1-(3,4-dihydroxybenzoyl)-N8,N'8-citryl-bis(spermidine) (2+)]: CHEBI:149594; formula C27H48N6O8, charge 2; SMILES [NH3+]CCC[NH2+]CCCCNC(=O)CC(O)(CC(=O)NCCCC[NH2+]CCCNC(=O)c1ccc(O)c(O)c1)C(=O)[O-]
- holo-[aryl-carrier protein]: GENERIC:15903; reactive part O-(pantetheine-4'-phosphoryl)-L-serine residue (CHEBI:64479)
- H(+) [hydron]: CHEBI:15378; formula H, charge 1; SMILES [H+]
Reaction SMILES (left to right): [NH3+]CCC[NH2+]CCCCNC(=O)CC(O)(CC(=O)NCCCC[NH2+]CCC[NH3+])C(=O)[O-].*N[C@@H](COP(=O)([O-])OCC(C)(C)[C@@H](O)C(=O)NCCC(=O)NCCSC(=O)C1=CC=C(O)C(O)=C1)C(*)=O>>[NH3+]CCC[NH2+]CCCCNC(=O)CC(O)(CC(=O)NCCCC[NH2+]CCCNC(=O)C1=CC=C(O)C(O)=C1)C(=O)[O-].*N[C@@H](COP(=O)([O-])OCC(C)(C)[C@@H](O)C(=O)NCCC(=O)NCCS)C(*)=O.[H+]
Status: approved, chemically balanced.
Cross-references: MetaCyc RXN-10682; KEGG R12600

Enzymes curated in Swiss-Prot (1 proteins, 1 organisms):
- Bacillus anthracis: asbE, Petrobactin synthase (Q81RQ5; experimental; PMID:22408253)

Literature: PMID:27425635, PMID:20466767, PMID:22408253, PMID:17346033
